(5Z,8Z,11Z,14Z,17Z)-eicosapentaenoate + reduced [NADPH--hemoprotein reductase] + O2 = 20-hydroxy-(5Z,8Z,11Z,14Z,17Z)-eicosapentaenoate + oxidized [NADPH--hemoprotein reductase] + H2O + H(+)
Rhea reaction RHEA:39791

Left side:
- (5Z,8Z,11Z,14Z,17Z)-eicosapentaenoate [all-cis-5,8,11,14,17-icosapentaenoate]: CHEBI:58562; formula C20H29O2, charge -1; SMILES CC/C=C\C/C=C\C/C=C\C/C=C\C/C=C\CCCC(=O)[O-]
- reduced [NADPH--hemoprotein reductase]: GENERIC:11964; reactive part FMNH2 (CHEBI:57618)
- O2 [dioxygen]: CHEBI:15379; formula O2, charge 0; SMILES O=O
Right side:
- 20-hydroxy-(5Z,8Z,11Z,14Z,17Z)-eicosapentaenoate [20-HEPE(1−)]: CHEBI:76639; formula C20H29O3, charge -1; SMILES O=C([O-])CCC/C=C\C/C=C\C/C=C\C/C=C\C/C=C\CCO
- oxidized [NADPH--hemoprotein reductase]: GENERIC:11965; reactive part FMN (CHEBI:58210)
- H2O [water]: CHEBI:15377; formula H2O, charge 0; SMILES O
- H(+) [hydron]: CHEBI:15378; formula H, charge 1; SMILES [H+]
Reaction SMILES (left to right): CC/C=C\C/C=C\C/C=C\C/C=C\C/C=C\CCCC(=O)[O-].CC1=C(C)C=C2C(=C1)NC1=C(NC(=O)NC1=O)N2C[C@H](O)[C@H](O)[C@H](O)COP(=O)([O-])[O-].O=O>>O=C([O-])CCC/C=C\C/C=C\C/C=C\C/C=C\C/C=C\CCO.CC1=C(C)C=C2C(=C1)/N=C1/C(=O)[N-]C(=O)N=C1N2C[C@H](O)[C@H](O)[C@H](O)COP(=O)([O-])[O-].[H]O[H].[H+]
Status: approved, chemically balanced.

Enzymes curated in Swiss-Prot (8 proteins, 4 organisms):
- Homo sapiens (Human): CYP4F2, Cytochrome P450 4F2 (P78329; physiological direction left-to-right; experimental; PMID:18577768); CYP4F3, Cytochrome P450 4F3 (Q08477; physiological direction left-to-right; experimental; PMID:18577768); CYP4V2, Cytochrome P450 4V2 (Q6ZWL3; physiological direction left-to-right; experimental; PMID:22772592)
- Mus musculus (Mouse): Cyp4a12b, Cytochrome P450 4A12B (A2A974; physiological direction left-to-right; experimental; PMID:17112342); Cyp4a12a, Cytochrome P450 4A12A (Q91WL5; physiological direction left-to-right; experimental; PMID:17112342); Cyp4v2, Cytochrome P450 4V2 (Q9DBW0; physiological direction left-to-right; by similarity)
- Pongo abelii (Sumatran orangutan) (Pongo pygmaeus abelii): CYP4V2, Cytochrome P450 4V2 (Q5RCN6; physiological direction left-to-right; by similarity)
- Rattus norvegicus (Rat): Cyp4v2, Cytochrome P450 4V2 (A2RRT9; physiological direction left-to-right; by similarity)

Literature: PMID:17112342, PMID:18577768, PMID:22772592, PMID:16820285
